D-glucosamine (Homo sapiens): relations recorded in Recon X
The pairs below are inferred automatically from reactions and complexes. Any citations are for those, not for the pair itself.

D-glucosamine is used to produce D-glucosamine 6-phosphate [PMID 7061426, 7150652, 8717435, 16906315]; IDP(3-) [PMID 7061426, 7150652, 8717435, 16906315]; dADP(3-) [PMID 7061426, 7150652, 8717435, 16906315].
D-glucosamine reacts with ITP(3-) [PMID 7061426, 7150652, 8717435, 16906315]; dATP(4-) [PMID 7061426, 7150652, 8717435, 16906315].